NCF1 (neutrophil cytosolic factor 1)
Signalling relations curated in SPIKE. Organism: Homo sapiens.

Upstream: SPI1 regulates (effect not stated) NCF1 by transcription regulation [Li 1997, PMID 9211934]
Interacts with: NCF2 [PMID 12169629]; CYBA [PMID 17803994]; RELA [PMID 12618429]; PRKCD [PMID 17069809]; PRKCB [PMID 17069809]; PRKCA [PMID 17069809]; ACTB [PMID 16375898]; TRIM9 (Y2H) [PMID 16189514]; ABI1 (Y2H) [PMID 12681507]; FASLG [PMID 19807924]